Pathway: malonyl-CoA biosynthesis
Organism: Geobacillus thermodenitrificans (strain NG80-2)

Class: Lipid metabolism

Sub-pathway: malonyl-CoA from acetyl-CoA
Step 1 of 1: Acetyl-coenzyme A carboxylase carboxyl transferase subunit alpha, gene accA (GTNG_2665), UniProt A4IRQ6, EC 2.1.3.15
  N(6)-carboxybiotinyl-L-lysyl-[protein] + acetyl-CoA = N(6)-biotinyl-L-lysyl-[protein] + malonyl-CoA [RHEA:54728]
  Location: Cytoplasm
  Evidence for the pathway: by sequence model
Step 1 of 1: Acetyl-coenzyme A carboxylase carboxyl transferase subunit beta, gene accD (GTNG_2666), UniProt A4IRQ7, EC 2.1.3.15
  N(6)-carboxybiotinyl-L-lysyl-[protein] + acetyl-CoA = N(6)-biotinyl-L-lysyl-[protein] + malonyl-CoA [RHEA:54728]
  Cofactors: Zn(2+)
  Location: Cytoplasm
  Function: Component of the acetyl coenzyme A carboxylase (ACC) complex. Biotin carboxylase (BC) catalyzes the carboxylation of biotin on its carrier protein (BCCP) and then the CO(2) group is transferred by the transcarboxylase to acetyl-CoA to form malonyl-CoA.
  Evidence for the pathway: by sequence model
